Kinetic measurements of one enzymatic reaction
Oryza sativa: Acyltransferases (EC 2.3.1), THT1 (Q338X7). Source: Evolutionarily Distinct BAHD N-Acyltransferases Are Responsible for Natural Variation of Aromatic Amine Conjugates in Rice (PMID 27354554).
  - forward direction; tissue seed; rate law Michaelis-Menten; recombinant; pH 7.4, 37 °C; Km(Tyramine) 0.000178 ± 5.34e-05 M, kcat/Km(Tyramine) 3.3e+04 M^-1 s^-1, concentration(Tyramine) 0 to 0.0008 M, kcat 5.84 ± 0.53 s^-1, concentration(4-Coumaroyl-CoA) 0.0005 M
Oryza sativa: Acyltransferases (EC 2.3.1), THT2 (Q8LMI4). Source: Evolutionarily Distinct BAHD N-Acyltransferases Are Responsible for Natural Variation of Aromatic Amine Conjugates in Rice (PMID 27354554).
  - forward direction; tissue seed; rate law Michaelis-Menten; recombinant; pH 7.4, 37 °C; kcat 0.76 ± 0.04 s^-1, kcat/Km(Tyramine) 4000 M^-1 s^-1, concentration(4-Coumaroyl-CoA) 0.0005 M, concentration(Tyramine) 0 to 0.0008 M, Km(Tyramine) 0.0001993 ± 4.25e-05 M

Reaction: 4-Coumaroyl-CoA + Tyramine <-> Coenzyme A + N-(p-Coumaroyl)tyramine (SABIO-RK)